# Diclofenac epolamine
KEGG drug D07818
Also called: Diclofenac hydroxyethylpyrrolidine; Flector (TN)

[Properties]
Formula: C14H11Cl2NO2. C6H13NO
Exact mass: 410.1164
Mol weight: 411.32

[Efficacy]
Analgesic, Anti-inflammatory, Antipyretic, COX inhibitor

[Targets]
PTGS1 (COX1)
PTGS2 (COX2)

[Pathways of the targets]
Arachidonic acid metabolism (hsa00590)

[Metabolism]
Enzyme: CYP2C9

[Interactions]
Transporter inhibition: SLC22A8

[Class]
Anti-inflammatory
DG01504  Nonsteroidal anti-inflammatory drug (NSAID)
DG01906  Anti-inflammatory drug, acetic acid derivatives
DG01898  Anti-inflammatory drug, phenylacetic acid derivative
Metabolizing enzyme substrate
DG01642  CYP2C9 substrate
Transporter inhibitor
DG02866  SLC22A8 inhibitor

[Classification]
Anatomical Therapeutic Chemical (ATC) classification > D DERMATOLOGICALS > D11 OTHER DERMATOLOGICAL PREPARATIONS > D11A OTHER DERMATOLOGICAL PREPARATIONS > D11AX Other dermatologicals > D11AX18 Diclofenac
Anatomical Therapeutic Chemical (ATC) classification > M MUSCULO-SKELETAL SYSTEM > M01 ANTIINFLAMMATORY AND ANTIRHEUMATIC PRODUCTS > M01A ANTIINFLAMMATORY AND ANTIRHEUMATIC PRODUCTS, NON-STEROIDS > M01AB Acetic acid derivatives and related substances > M01AB05 Diclofenac
Anatomical Therapeutic Chemical (ATC) classification > M MUSCULO-SKELETAL SYSTEM > M02 TOPICAL PRODUCTS FOR JOINT AND MUSCULAR PAIN > M02A TOPICAL PRODUCTS FOR JOINT AND MUSCULAR PAIN > M02AA Antiinflammatory preparations, non-steroids for topical use > M02AA15 Diclofenac
Anatomical Therapeutic Chemical (ATC) classification > S SENSORY ORGANS > S01 OPHTHALMOLOGICALS > S01B ANTIINFLAMMATORY AGENTS > S01BC Antiinflammatory agents, non-steroids > S01BC03 Diclofenac
USP drug classification > Analgesics > Nonsteroidal Anti-inflammatory Drugs > Diclofenac
USP drug classification > Ophthalmic Agents > Ophthalmic Anti-inflammatories > Nonsteroidal Anti-Inflammatory Drugs, Ophthalmic > Diclofenac
Drug groups > Anti-inflammatory > DG01504  Nonsteroidal anti-inflammatory drug (NSAID) > DG01906  Anti-inflammatory drug, acetic acid derivatives > DG01898  Anti-inflammatory drug, phenylacetic acid derivative > DG00441  Diclofenac
Drug groups > Metabolizing enzyme substrate > DG01642  CYP2C9 substrate > DG00441  Diclofenac
Drug groups > Transporter inhibitor > DG02866  SLC22A8 inhibitor > DG00441  Diclofenac
Drug classes > Anti-inflammatory > DG01504  Nonsteroidal anti-inflammatory drug (NSAID)
Target-based classification of drugs > Enzymes > Oxidoreductases (EC1) > Prostaglandin synthase > PTGS1 (COX1)
Target-based classification of drugs > Enzymes > Oxidoreductases (EC1) > Prostaglandin synthase > PTGS2 (COX2)
Drug metabolizing enzymes and transporters [br08309.html] > Drug metabolizing enzymes
Drug metabolizing enzymes and transporters [br08309.html] > Drug transporters

[Comment]
ATC code: D11AX18 M01AB05 M02AA15 S01BC03
Chemical structure group: DG00441
Product (DG00441): D00903<US> D00904<JP/US> D07818<US>

[Cross-references]
CAS: 119623-66-4
PubChem: 96024515
LigandBox: D07818
